A human disease entry

[Genes]
- (BSVD1) COL4A1 (collagen type IV alpha 1 chain)
- (BSVD2) COL4A2 (collagen type IV alpha 2 chain)

[Pathways]
- Relaxin signaling pathway (hsa04926)
- AGE-RAGE signaling pathway in diabetic complications (hsa04933)
- PI3K-Akt signaling pathway (hsa04151)
- Integrin signaling (hsa04518)
- Focal adhesion (hsa04510)
- ECM-receptor interaction (hsa04512)

[Networks]
- Integrin signaling (nt06548)

The disease described above: Porencephaly
KEGG disease H00839
Category: Congenital malformation

Porencephaly is a rare disease of central nervous system characterized by the existence of degenerative cavities filled with cerebrospinal fluid in the brain. It is probably caused by perinatal intracerebral hemorrhages.

[Parent group]
- Brain small vessel disease
- Neuronal migration disorder

[Classification]
- Human diseases in ICD-11 classification > 20 Developmental anomalies > Structural developmental anomalies primarily affecting one body system > Structural developmental anomalies of the nervous system > LA05  Cerebral structural developmental anomalies
- Pathway-based classification of diseases > Cellular processes > nt06548  Integrin signaling

[Cross-references]
- ICD-11: LA05.60
- MeSH: D065708
- OMIM: 175780 614483

[References]
- Douzenis A et al. Porencephaly and psychosis: a case report and review of the literature. BMC Psychiatry 10:19 (2010) doi:10.1186/1471-244X-10-19
- Vahedi K and Alamowitch S. Clinical spectrum of type IV collagen (COL4A1) mutations: a novel genetic multisystem disease. Curr Opin Neurol 24:63-8 (2011) doi:10.1097/WCO.0b013e32834232c6
- Breedveld G et al. Novel mutations in three families confirm a major role of COL4A1 in hereditary porencephaly. J Med Genet 43:490-5 (2006) doi:10.1136/jmg.2005.035584
- Gould DB et al. Mutations in Col4a1 cause perinatal cerebral hemorrhage and porencephaly. Science 308:1167-71 (2005) doi:10.1126/science.1109418
- Yoneda Y et al. De novo and inherited mutations in COL4A2, encoding the type IV collagen alpha2 chain cause porencephaly. Am J Hum Genet 90:86-90 (2012) doi:10.1016/j.ajhg.2011.11.016
